A drug

[Properties]
Formula: C11H8N2O5
Exact mass: 248.0433
Mol weight: 248.19

[Efficacy]
Food additive (antibacterial)

This drug is Furylfuramide.
KEGG drug D02528
Also called: AF-2 (TN)

[Comment]
5-Nitrofuran derivative
Same as: C19558

[Cross-references]
CAS: 3688-53-7
PubChem: 17396702
LigandBox: D02528
NIKKAJI: J2.190C
